Pathway figure: Chinese Herbal Extracts Exert Neuroprotective Effect in Alzheimer’s Disease Mouse Through the Dopaminergic Synapse/Apoptosis Signaling Pathway
Paper: Chinese Herbal Extracts Exert Neuroprotective Effect in Alzheimer’s Disease Mouse Through the Dopaminergic Synapse/Apoptosis Signaling Pathway. Qianqian Huang, et al. Front Pharmacol. 2022;13:817213. PMC8918930, F10
Automatic matches of the figure's words to Homo sapiens gene names (unchecked): TH, REL, CLOCK
Automatic matches of the figure's words to Mus musculus gene names (unchecked): Th, da, sy, di, Rel, Clock

Caption: Modulating the dopaminergic synapse signaling pathway of GPCRAC extracts against AD. Core differentially expressed protein mediated by GPCRAC extracts are colored in red (up-regulated) and green (down-regulated).
